A KEGG ortholog group

Pathways
  Mitophagy - yeast (map04139)

Name of this ortholog: UBP3-associated protein BRE5
KEGG ortholog K19718
Symbol: BRE5

Genes in model organisms
  Saccharomyces cerevisiae (budding yeast): BRE5

References
  Cohen M et al. Ubp3 requires a cofactor, Bre5, to specifically de-ubiquitinate the COPII protein, Sec23. Nat Cell Biol 5:661-7 (2003) doi:10.1038/ncb1003
  Muller M et al. Synthetic quantitative array technology identifies the Ubp3-Bre5 deubiquitinase complex as a negative regulator of mitophagy. Cell Rep 10:1215-25 (2015) doi:10.1016/j.celrep.2015.01.044
